PACS1 (Homo sapiens): relations recorded in PhosphoSitePlus

PACS1 has its phosphorylation controlled by CSNK2A1 [PMID 14633983, 27251275].